NOS3 (Homo sapiens): relations recorded in Recon X
The pairs below are inferred automatically from reactions and complexes. Any citations are for those, not for the pair itself.

NOS3 catalyses a step that follows the step catalysed by ABCA1 [PMID 14770309, 14770310, 18042542]; AMT [PMID 6137189, 18042542]; ANPEP [PMID 12675513, 18042542]; ASL [PMID 2263616, 3463959, 6784763, 7515611, 7526779, 7545544 and 12 more]; CTH [PMID 10727430, 15189131, 18042542]; GATM [PMID 7545544, 7558036, 8547310]; GGT1 [PMID 15652174, 16752921, 17095758]; GGT5 [PMID 15652174, 16752921, 17095758]; GOT1 [PMID 7113743, 15189131, 18042542]; HACD1 [PMID 7545544, 7558036, 8602861, 8661012, 10395894, 10721716 and 2 more]; HACD2 [PMID 7545544, 7558036, 8602861, 8661012, 10395894, 10721716 and 2 more]; LAP3 [PMID 12675513, 18042542]; SLC1A4 [PMID 14530974, 18042542]; SLC1A5 [PMID 14530974, 18042542]; SLC25A15 [PMID 7545544, 7558036, 14598172]; SLC25A2 [PMID 7545544, 7558036, 14598172]; SLC38A4 [PMID 1348489, 7534987, 7545544, 7558036, 8954799, 11342143 and 5 more]; SLC38A5 [PMID 12845534, 18042542, 18195088]; SLC3A1 [PMID 10958334, 11546643, 18042542, 18195088, 19184091]; SLC3A2 [PMID 200, 7515611, 7545544, 7558036, 10574970, 10734121 and 4 more]; SLC43A2 [PMID 14624363, 15659399, 18042542]; SLC6A14 [PMID 7545544, 7558036, 11133652, 12719981, 18042542, 18195088]; SLC7A1 [PMID 1348489, 7534987, 7545544, 7558036, 8954799, 11342143 and 5 more]; SLC7A10 [PMID 10734121, 10863037, 14770310, 18042542]; SLC7A11 [PMID 14770310, 18042542].
NOS3 catalyses a step that follows the step catalysed by SLC7A2 [PMID 1348489, 7534987, 7545544, 7558036, 8954799, 11342143 and 5 more]; SLC7A3 [PMID 1348489, 7534987, 7545544, 7558036, 8954799, 11342143 and 5 more]; SLC7A5 [PMID 7515611, 7545544, 7558036, 14770309, 14770310, 18042542]; SLC7A6 [PMID 7515611, 7545544, 7558036, 14770309, 14770310, 18042542]; SLC7A8 [PMID 200, 10574970, 10734121, 10863037, 14770310, 18042542 and 1 more]; SLC7A9 [PMID 10958334, 11546643, 18042542, 18195088, 19184091]; SUOX [PMID 7515853, 7545544, 7558036, 11125020].
NOS3 catalyses a step that precedes the step catalysed by ABCA1 [PMID 14770309, 14770310, 18042542]; CDO1 [PMID 14514920, 18042542]; CYB5R1 [PMID 7515853, 7545544, 7558036, 11125020]; CYB5R3 [PMID 7515853, 7545544, 7558036, 11125020]; FASN [PMID 1904693, 4424190, 6432599, 7545544, 7558036, 7690540 and 24 more]; GCLC [PMID 18042542]; GCLM [PMID 18042542]; GGT1 [PMID 15652174, 16752921, 17095758]; GGT5 [PMID 15652174, 16752921, 17095758]; GOT1 [PMID 7113743, 15189131, 18042542]; OXSM [PMID 1904693, 4424190, 6432599, 7545544, 7558036, 7690540 and 24 more]; PPCS [PMID 18042542]; RPL36A [PMID 11923312, 12906824, 15893380, 18042542]; SLC1A4 [PMID 14530974, 18042542]; SLC1A5 [PMID 14530974, 18042542]; SLC25A15 [PMID 7545544, 7558036, 14598172]; SLC25A2 [PMID 7545544, 7558036, 14598172]; SLC38A5 [PMID 12845534, 18042542, 18195088]; SLC3A2 [PMID 10734121, 10863037, 14770310, 18042542]; SLC43A2 [PMID 14624363, 15659399, 18042542]; SLC7A10 [PMID 10734121, 10863037, 14770310, 18042542]; SLC7A5 [PMID 7545544, 7558036, 14770309, 14770310, 18042542]; SLC7A6 [PMID 7545544, 7558036, 14770309, 14770310, 18042542]; SLC7A8 [PMID 10734121, 10863037, 14770310, 18042542]; SUOX [PMID 7515853, 7545544, 7558036, 11125020].
NOS3 controls consumption of CDP(3-) [PMID 15652174, 16752921, 17095758]; CTP(4-) [PMID 15652174, 16752921, 17095758]; L-argininium(1+) [PMID 7515611, 7526779, 7545544, 7558036, 8782602, 9173876 and 6 more]; L-cysteine [PMID 18042542]; L-cystine [PMID 18042542]; N(5)-[(Z)-amino(hydroxyimino)methyl]ornithine [PMID 7545544, 7558036].
NOS3 controls production of CDP(3-) [PMID 15652174, 16752921, 17095758]; CTP(4-) [PMID 15652174, 16752921, 17095758]; L-citrulline [PMID 7545544, 7558036, 10376602, 10376603, 10908731, 11029009 and 15 more]; L-cysteine [PMID 18042542]; L-cystine [PMID 18042542]; N(5)-[(Z)-amino(hydroxyimino)methyl]ornithine [PMID 7545544, 7558036]; nitric oxide [PMID 7515611, 7526779, 7545544, 7558036, 8782602, 9173876 and 42 more].